MNXR147383: [acyl-carrier-protein] phosphodiesterase

Reaction: all apo-acyl carrier proteins + H(+) + (R)-4'-phosphopantetheine = all holo-acyl carrier proteins + H2O
Mass and charge balanced.
Compounds:
- all apo-acyl carrier proteins (MNXM1089659; metacycM:All-apo-ACPs), C3H5NO2*2, charge 0, SMILES [*]N[C@@H](CO)C([*])=O
- H(+) (MNXM1; mnx:PROTON), H, charge 1, SMILES [H+]
- (R)-4'-phosphopantetheine (MNXM373; chebi:61723), C11H21N2O7PS, charge -2, SMILES CC(C)(COP(=O)([O-])[O-])[C@@H](O)C(=O)NCCC(=O)NCCS
- all holo-acyl carrier proteins (MNXM1089660; metacycM:All-holo-ACPs), C14H25N3O8PS*2, charge -1, SMILES [*]N[C@@H](COP(=O)([O-])OCC(C)(C)[C@@H](O)C(=O)NCCC(=O)NCCS)C([*])=O
- H2O (WATER; mnx:WATER), H2O, charge 0, SMILES [H]O[H]
EC numbers: 3.1.4.14 ([acyl-carrier-protein] phosphodiesterase)

The same reaction in each source database:
- MetaCyc 3.1.4.14-RXN: all holo-acyl carrier proteins + H2O => 4'-phosphopantetheine + all apo-acyl carrier proteins + H+
